# Npnt
Organism: Mus musculus
Protein name: Nephronectin

Receptors in cell-cell communication lists:
- Itga8 (Integrin alpha-8): listed by Cain 2020, CellTalkDB, ConnectomeDB2025, NicheNet v1, OmniPath ligrecextra, Skelly 2018; stimulation; PMID 11470831
- Itgb1 (Integrin beta-1): listed by Cain 2020, CellTalkDB, ConnectomeDB2025, NicheNet v1, OmniPath ligrecextra, Skelly 2018; stimulation; PMID 11470831
- Itga8+Itgb1: listed by Baccin 2020; ecm ligand; curators' verdict: correct; PMID 16988024